Curated chemical-gene interactions, Comparative Toxicogenomics Database (part 6 of 7)
Organism: Homo sapiens

- the compound inhibits the reaction [Glucose inhibits the reaction [[KCNMA1 protein binds to KCNMB1 protein] which results in increased mitochondrial depolarization]], in HEK293 Cells, Mitochondria (PMID 21413024)
- bisphenol A inhibits the reaction [[the compound affects mitotic cell cycle] which results in increased mitotic S phase], in MCF-7 Cells (PMID 30467747)
- [Estradiol co-treated with the compound] affects mitotic cell cycle, in MCF-7 Cells (PMID 30664189)
- [sodium arsenite co-treated with the compound] affects mitotic cell cycle, in MCF-7 Cells (PMID 30664189)
- the compound results in decreased mitotic cell cycle, in Mammary Glands, Human (PMID 10785588)
- the compound affects mitotic cell cycle process, in MCF-7 Cells (PMID 38779996)
- bisphenol A inhibits the reaction [[the compound results in increased negative regulation of mitotic cell cycle] which results in decreased mitotic S phase], in MCF-7 Cells (PMID 30467747)
- the compound affects the reaction [[Quercetin results in increased negative regulation of mitotic cell cycle] which affects mitotic S phase], in MCF-7 Cells (PMID 32530119)
- [the compound results in increased negative regulation of mitotic cell cycle] which results in decreased mitotic S phase, in MCF-7 Cells (PMID 30467747)
- [the compound results in increased negative regulation of mitotic cell cycle] which results in increased mitotic S phase, in MCF-7 Cells (PMID 32530119)
- the compound inhibits the reaction [Colforsin results in increased monoatomic ion transport], in Colon, Cell Line, Tumor (PMID 10991979)
- [[[the compound results in increased negative regulation of response to drug] which results in decreased susceptibility to the compound] which affects the susceptibility to broussoflavonol B] inhibits the reaction [[[[the compound results in increased negative regulation of response to drug] which results in decreased susceptibility to the compound] which affects the susceptibility to Estradiol] which results in increased negative regulation of apoptotic process], in MCF-7 Cells (PMID 34821461)
- [[[the compound results in increased negative regulation of response to drug] which results in decreased susceptibility to the compound] which affects the susceptibility to Estradiol] which results in increased negative regulation of apoptotic process, in MCF-7 Cells (PMID 34821461)
- [[[the compound results in increased negative regulation of response to drug] which results in decreased susceptibility to the compound] which affects the susceptibility to G36 compound] inhibits the reaction [[[[the compound results in increased negative regulation of response to drug] which results in decreased susceptibility to the compound] which affects the susceptibility to Estradiol] which results in increased negative regulation of apoptotic process], in MCF-7 Cells (PMID 34821461)
- the compound inhibits the reaction [bisphenol A results in increased negative regulation of cell migration], in Embryo, Mammalian, Placenta, Chorionic Villi, Cell Line, Transformed (PMID 34270681)
- [[[the compound results in increased negative regulation of response to drug] which results in decreased susceptibility to the compound] which affects the susceptibility to broussoflavonol B] which results in increased negative regulation of cell migration, in MCF-7 Cells (PMID 34821461)
- [[[the compound results in increased negative regulation of response to drug] which results in decreased susceptibility to the compound] which affects the susceptibility to G36 compound] which results in increased negative regulation of cell migration, in MCF-7 Cells (PMID 34821461)
- the compound promotes the reaction [Arsenic Trioxide results in increased negative regulation of cell population proliferation], in Cell Line, Tumor (PMID 21687957)
- the compound results in increased negative regulation of cell population proliferation, in MCF-7 Cells (PMID 22037685)
- the compound results in increased negative regulation of cell population proliferation, in Breast, Cell Line, Tumor (PMID 22037685)
- [[the compound results in increased negative regulation of response to drug] which results in decreased susceptibility to the compound] inhibits the reaction [the compound results in increased negative regulation of cell population proliferation], in MCF-7 Cells (PMID 34821461)
- [[[the compound results in increased negative regulation of response to drug] which results in decreased susceptibility to the compound] which affects the susceptibility to 2-(2-amino-3-methoxyphenyl)-4H-1-benzopyran-4-one] which results in increased negative regulation of cell population proliferation, in MCF-7 Cells (PMID 34821461)
- [[[the compound results in increased negative regulation of response to drug] which results in decreased susceptibility to the compound] which affects the susceptibility to 2-(4-morpholinyl)-8-phenyl-4H-1-benzopyran-4-one] which results in increased negative regulation of cell population proliferation, in MCF-7 Cells (PMID 34821461)
- [[[the compound results in increased negative regulation of response to drug] which results in decreased susceptibility to the compound] which affects the susceptibility to broussoflavonol B] which results in increased negative regulation of cell population proliferation, in MCF-7 Cells (PMID 34821461)
- [[[the compound results in increased negative regulation of response to drug] which results in decreased susceptibility to the compound] which affects the susceptibility to G36 compound] which results in increased negative regulation of cell population proliferation, in MCF-7 Cells (PMID 34821461)
- the compound results in increased negative regulation of cellular metabolic process, in Liver, Hepatocytes, Cells, Cultured (PMID 29445054)
- the compound results in increased negative regulation of cellular metabolic process, in Hepatocytes, Cell Line, Tumor (PMID 29445054)
- the compound results in increased negative regulation of G1/S transition of mitotic cell cycle, in MCF-7 Cells (PMID 34821461)
- [[the compound results in increased negative regulation of response to drug] which results in decreased susceptibility to the compound] inhibits the reaction [the compound results in increased negative regulation of G1/S transition of mitotic cell cycle], in MCF-7 Cells (PMID 34821461)
- [[[the compound results in increased negative regulation of response to drug] which results in decreased susceptibility to the compound] which affects the susceptibility to broussoflavonol B] which results in increased negative regulation of G1/S transition of mitotic cell cycle, in MCF-7 Cells (PMID 34821461)
- [naringenin co-treated with the compound] results in increased negative regulation of mitotic cell cycle, in MCF-7 Cells (PMID 30153467)
- [the compound co-treated with usnic acid] results in increased negative regulation of mitotic cell cycle, in Mammary Glands, Human, Cell Line (PMID 30980508)
- the compound results in increased negative regulation of mitotic cell cycle, in MCF-7 Cells (PMID 30153467, 30467747, 30980508)
- the compound results in increased negative regulation of response to drug, in MCF-7 Cells (PMID 34821461)
- [the compound results in increased negative regulation of response to drug] which results in decreased susceptibility to the compound, in MCF-7 Cells (PMID 34821461)
- [[the compound results in increased negative regulation of response to drug] which results in decreased susceptibility to the compound] inhibits the reaction [the compound results in increased expression of BAX mRNA], in MCF-7 Cells (PMID 34821461)
- [[the compound results in increased negative regulation of response to drug] which results in decreased susceptibility to the compound] inhibits the reaction [the compound results in increased expression of CDKN1A mRNA], in MCF-7 Cells (PMID 34821461)
- [[the compound results in increased negative regulation of response to drug] which results in decreased susceptibility to the compound] inhibits the reaction [the compound results in increased expression of TP53 mRNA], in MCF-7 Cells (PMID 34821461)
- [[the compound results in increased negative regulation of response to drug] which results in decreased susceptibility to the compound] inhibits the reaction [the compound results in increased positive regulation of apoptotic process], in MCF-7 Cells (PMID 34821461)
- [[the compound results in increased negative regulation of response to drug] which results in decreased susceptibility to the compound] inhibits the reaction [the compound results in increased positive regulation of reactive oxygen species biosynthetic process], in MCF-7 Cells (PMID 34821461)
- [[the compound results in increased negative regulation of response to drug] which results in decreased susceptibility to the compound] which affects the susceptibility to 2-(2-amino-3-methoxyphenyl)-4H-1-benzopyran-4-one, in MCF-7 Cells (PMID 34821461)
- [[[the compound results in increased negative regulation of response to drug] which results in decreased susceptibility to the compound] which affects the susceptibility to 2-(2-amino-3-methoxyphenyl)-4H-1-benzopyran-4-one] inhibits the reaction [[[the compound results in increased negative regulation of response to drug] which results in decreased susceptibility to the compound] which affects the susceptibility to Estradiol], in MCF-7 Cells (PMID 34821461)
- [[[the compound results in increased negative regulation of response to drug] which results in decreased susceptibility to the compound] which affects the susceptibility to 2-(2-amino-3-methoxyphenyl)-4H-1-benzopyran-4-one] inhibits the reaction [[[[the compound results in increased negative regulation of response to drug] which results in decreased susceptibility to the compound] which affects the susceptibility to Estradiol] which results in increased positive regulation of cell population proliferation], in MCF-7 Cells (PMID 34821461)
- [[the compound results in increased negative regulation of response to drug] which results in decreased susceptibility to the compound] which affects the susceptibility to 2-(4-morpholinyl)-8-phenyl-4H-1-benzopyran-4-one, in MCF-7 Cells (PMID 34821461)
- [[[the compound results in increased negative regulation of response to drug] which results in decreased susceptibility to the compound] which affects the susceptibility to 2-(4-morpholinyl)-8-phenyl-4H-1-benzopyran-4-one] inhibits the reaction [[[the compound results in increased negative regulation of response to drug] which results in decreased susceptibility to the compound] which affects the susceptibility to Estradiol], in MCF-7 Cells (PMID 34821461)
- [[[the compound results in increased negative regulation of response to drug] which results in decreased susceptibility to the compound] which affects the susceptibility to 2-(4-morpholinyl)-8-phenyl-4H-1-benzopyran-4-one] inhibits the reaction [[[[the compound results in increased negative regulation of response to drug] which results in decreased susceptibility to the compound] which affects the susceptibility to Estradiol] which results in increased positive regulation of cell population proliferation], in MCF-7 Cells (PMID 34821461)
- [[the compound results in increased negative regulation of response to drug] which results in decreased susceptibility to the compound] which affects the susceptibility to broussoflavonol B, in MCF-7 Cells (PMID 34821461)
- [[[the compound results in increased negative regulation of response to drug] which results in decreased susceptibility to the compound] which affects the susceptibility to broussoflavonol B] inhibits the reaction [[[the compound results in increased negative regulation of response to drug] which results in decreased susceptibility to the compound] which affects the susceptibility to Estradiol], in MCF-7 Cells (PMID 34821461)
- [[[the compound results in increased negative regulation of response to drug] which results in decreased susceptibility to the compound] which affects the susceptibility to broussoflavonol B] inhibits the reaction [[[[the compound results in increased negative regulation of response to drug] which results in decreased susceptibility to the compound] which affects the susceptibility to Estradiol] which results in decreased expression of BAX mRNA], in MCF-7 Cells (PMID 34821461)
- [[[the compound results in increased negative regulation of response to drug] which results in decreased susceptibility to the compound] which affects the susceptibility to broussoflavonol B] inhibits the reaction [[[[the compound results in increased negative regulation of response to drug] which results in decreased susceptibility to the compound] which affects the susceptibility to Estradiol] which results in decreased expression of CDH1 mRNA], in MCF-7 Cells (PMID 34821461)
- [[[the compound results in increased negative regulation of response to drug] which results in decreased susceptibility to the compound] which affects the susceptibility to broussoflavonol B] inhibits the reaction [[[[the compound results in increased negative regulation of response to drug] which results in decreased susceptibility to the compound] which affects the susceptibility to Estradiol] which results in decreased expression of CDKN1A mRNA], in MCF-7 Cells (PMID 34821461)
- [[[the compound results in increased negative regulation of response to drug] which results in decreased susceptibility to the compound] which affects the susceptibility to broussoflavonol B] inhibits the reaction [[[[the compound results in increased negative regulation of response to drug] which results in decreased susceptibility to the compound] which affects the susceptibility to Estradiol] which results in decreased expression of TP53 mRNA], in MCF-7 Cells (PMID 34821461)
- [[[the compound results in increased negative regulation of response to drug] which results in decreased susceptibility to the compound] which affects the susceptibility to broussoflavonol B] inhibits the reaction [[[[the compound results in increased negative regulation of response to drug] which results in decreased susceptibility to the compound] which affects the susceptibility to Estradiol] which results in increased expression of BCL2 mRNA], in MCF-7 Cells (PMID 34821461)
- [[[the compound results in increased negative regulation of response to drug] which results in decreased susceptibility to the compound] which affects the susceptibility to broussoflavonol B] inhibits the reaction [[[[the compound results in increased negative regulation of response to drug] which results in decreased susceptibility to the compound] which affects the susceptibility to Estradiol] which results in increased expression of CCND1 mRNA], in MCF-7 Cells (PMID 34821461)
- [[[the compound results in increased negative regulation of response to drug] which results in decreased susceptibility to the compound] which affects the susceptibility to broussoflavonol B] inhibits the reaction [[[[the compound results in increased negative regulation of response to drug] which results in decreased susceptibility to the compound] which affects the susceptibility to Estradiol] which results in increased expression of CCNE1 mRNA], in MCF-7 Cells (PMID 34821461)
- [[[the compound results in increased negative regulation of response to drug] which results in decreased susceptibility to the compound] which affects the susceptibility to broussoflavonol B] inhibits the reaction [[[[the compound results in increased negative regulation of response to drug] which results in decreased susceptibility to the compound] which affects the susceptibility to Estradiol] which results in increased expression of CDH2 mRNA], in MCF-7 Cells (PMID 34821461)
- [[[the compound results in increased negative regulation of response to drug] which results in decreased susceptibility to the compound] which affects the susceptibility to broussoflavonol B] inhibits the reaction [[[[the compound results in increased negative regulation of response to drug] which results in decreased susceptibility to the compound] which affects the susceptibility to Estradiol] which results in increased expression of ESR1 mRNA alternative form], in MCF-7 Cells (PMID 34821461)
- [[[the compound results in increased negative regulation of response to drug] which results in decreased susceptibility to the compound] which affects the susceptibility to broussoflavonol B] inhibits the reaction [[[[the compound results in increased negative regulation of response to drug] which results in decreased susceptibility to the compound] which affects the susceptibility to Estradiol] which results in increased expression of ESR1 protein alternative form], in MCF-7 Cells (PMID 34821461)
- [[[the compound results in increased negative regulation of response to drug] which results in decreased susceptibility to the compound] which affects the susceptibility to broussoflavonol B] inhibits the reaction [[[[the compound results in increased negative regulation of response to drug] which results in decreased susceptibility to the compound] which affects the susceptibility to Estradiol] which results in increased expression of GPER1 mRNA], in MCF-7 Cells (PMID 34821461)
- [[[the compound results in increased negative regulation of response to drug] which results in decreased susceptibility to the compound] which affects the susceptibility to broussoflavonol B] inhibits the reaction [[[[the compound results in increased negative regulation of response to drug] which results in decreased susceptibility to the compound] which affects the susceptibility to Estradiol] which results in increased expression of GPER1 protein], in MCF-7 Cells (PMID 34821461)
- [[[the compound results in increased negative regulation of response to drug] which results in decreased susceptibility to the compound] which affects the susceptibility to broussoflavonol B] inhibits the reaction [[[[the compound results in increased negative regulation of response to drug] which results in decreased susceptibility to the compound] which affects the susceptibility to Estradiol] which results in increased expression of MMP2 mRNA], in MCF-7 Cells (PMID 34821461)
- [[[the compound results in increased negative regulation of response to drug] which results in decreased susceptibility to the compound] which affects the susceptibility to broussoflavonol B] inhibits the reaction [[[[the compound results in increased negative regulation of response to drug] which results in decreased susceptibility to the compound] which affects the susceptibility to Estradiol] which results in increased expression of MMP9 mRNA], in MCF-7 Cells (PMID 34821461)
- [[[the compound results in increased negative regulation of response to drug] which results in decreased susceptibility to the compound] which affects the susceptibility to broussoflavonol B] inhibits the reaction [[[[the compound results in increased negative regulation of response to drug] which results in decreased susceptibility to the compound] which affects the susceptibility to Estradiol] which results in increased phosphorylation of MAPK1 protein], in MCF-7 Cells (PMID 34821461)
- [[[the compound results in increased negative regulation of response to drug] which results in decreased susceptibility to the compound] which affects the susceptibility to broussoflavonol B] inhibits the reaction [[[[the compound results in increased negative regulation of response to drug] which results in decreased susceptibility to the compound] which affects the susceptibility to Estradiol] which results in increased phosphorylation of MAPK3 protein], in MCF-7 Cells (PMID 34821461)
- [[[the compound results in increased negative regulation of response to drug] which results in decreased susceptibility to the compound] which affects the susceptibility to broussoflavonol B] inhibits the reaction [[[[the compound results in increased negative regulation of response to drug] which results in decreased susceptibility to the compound] which affects the susceptibility to Estradiol] which results in increased positive regulation of cell migration], in MCF-7 Cells (PMID 34821461)
- [[[the compound results in increased negative regulation of response to drug] which results in decreased susceptibility to the compound] which affects the susceptibility to broussoflavonol B] inhibits the reaction [[[[the compound results in increased negative regulation of response to drug] which results in decreased susceptibility to the compound] which affects the susceptibility to Estradiol] which results in increased positive regulation of cell population proliferation], in MCF-7 Cells (PMID 34821461)
- [[[the compound results in increased negative regulation of response to drug] which results in decreased susceptibility to the compound] which affects the susceptibility to broussoflavonol B] inhibits the reaction [[[[the compound results in increased negative regulation of response to drug] which results in decreased susceptibility to the compound] which affects the susceptibility to Estradiol] which results in increased positive regulation of G1/S transition of mitotic cell cycle], in MCF-7 Cells (PMID 34821461)
- [[[the compound results in increased negative regulation of response to drug] which results in decreased susceptibility to the compound] which affects the susceptibility to broussoflavonol B] inhibits the reaction [[[[the compound results in increased negative regulation of response to drug] which results in decreased susceptibility to the compound] which affects the susceptibility to the compound] which results in increased positive regulation of cell population proliferation], in MCF-7 Cells (PMID 34821461)
- [[[the compound results in increased negative regulation of response to drug] which results in decreased susceptibility to the compound] which affects the susceptibility to broussoflavonol B] which results in decreased expression of CCND1 mRNA, in MCF-7 Cells (PMID 34821461)
- [[[the compound results in increased negative regulation of response to drug] which results in decreased susceptibility to the compound] which affects the susceptibility to broussoflavonol B] which results in decreased expression of CCNE1 mRNA, in MCF-7 Cells (PMID 34821461)
- [[[the compound results in increased negative regulation of response to drug] which results in decreased susceptibility to the compound] which affects the susceptibility to broussoflavonol B] which results in decreased expression of CDH2 mRNA, in MCF-7 Cells (PMID 34821461)
- [[[the compound results in increased negative regulation of response to drug] which results in decreased susceptibility to the compound] which affects the susceptibility to broussoflavonol B] which results in decreased expression of ESR1 mRNA alternative form, in MCF-7 Cells (PMID 34821461)
- [[[the compound results in increased negative regulation of response to drug] which results in decreased susceptibility to the compound] which affects the susceptibility to broussoflavonol B] which results in decreased expression of ESR1 protein alternative form, in MCF-7 Cells (PMID 34821461)
- [[[the compound results in increased negative regulation of response to drug] which results in decreased susceptibility to the compound] which affects the susceptibility to broussoflavonol B] which results in decreased expression of GPER1 mRNA, in MCF-7 Cells (PMID 34821461)
- [[[the compound results in increased negative regulation of response to drug] which results in decreased susceptibility to the compound] which affects the susceptibility to broussoflavonol B] which results in decreased expression of GPER1 protein, in MCF-7 Cells (PMID 34821461)
- [[[the compound results in increased negative regulation of response to drug] which results in decreased susceptibility to the compound] which affects the susceptibility to broussoflavonol B] which results in decreased expression of MMP2 mRNA, in MCF-7 Cells (PMID 34821461)
- [[[the compound results in increased negative regulation of response to drug] which results in decreased susceptibility to the compound] which affects the susceptibility to broussoflavonol B] which results in decreased expression of MMP9 mRNA, in MCF-7 Cells (PMID 34821461)
- [[[the compound results in increased negative regulation of response to drug] which results in decreased susceptibility to the compound] which affects the susceptibility to broussoflavonol B] which results in increased expression of BAX mRNA, in MCF-7 Cells (PMID 34821461)
- [[[the compound results in increased negative regulation of response to drug] which results in decreased susceptibility to the compound] which affects the susceptibility to broussoflavonol B] which results in increased expression of CDH1 mRNA, in MCF-7 Cells (PMID 34821461)
- [[[the compound results in increased negative regulation of response to drug] which results in decreased susceptibility to the compound] which affects the susceptibility to broussoflavonol B] which results in increased expression of CDKN1A mRNA, in MCF-7 Cells (PMID 34821461)
- [[[the compound results in increased negative regulation of response to drug] which results in decreased susceptibility to the compound] which affects the susceptibility to broussoflavonol B] which results in increased expression of TP53 mRNA, in MCF-7 Cells (PMID 34821461)
- [[[the compound results in increased negative regulation of response to drug] which results in decreased susceptibility to the compound] which affects the susceptibility to broussoflavonol B] which results in increased positive regulation of apoptotic process, in MCF-7 Cells (PMID 34821461)
- [[the compound results in increased negative regulation of response to drug] which results in decreased susceptibility to the compound] which affects the susceptibility to Estradiol, in MCF-7 Cells (PMID 34821461)
- [[[the compound results in increased negative regulation of response to drug] which results in decreased susceptibility to the compound] which affects the susceptibility to Estradiol] which results in decreased expression of BAX mRNA, in MCF-7 Cells (PMID 34821461)
- [[[the compound results in increased negative regulation of response to drug] which results in decreased susceptibility to the compound] which affects the susceptibility to Estradiol] which results in decreased expression of CDH1 mRNA, in MCF-7 Cells (PMID 34821461)
- [[[the compound results in increased negative regulation of response to drug] which results in decreased susceptibility to the compound] which affects the susceptibility to Estradiol] which results in decreased expression of CDKN1A mRNA, in MCF-7 Cells (PMID 34821461)
- [[[the compound results in increased negative regulation of response to drug] which results in decreased susceptibility to the compound] which affects the susceptibility to Estradiol] which results in decreased expression of TP53 mRNA, in MCF-7 Cells (PMID 34821461)
- [[[the compound results in increased negative regulation of response to drug] which results in decreased susceptibility to the compound] which affects the susceptibility to Estradiol] which results in increased expression of BCL2 mRNA, in MCF-7 Cells (PMID 34821461)
- [[[the compound results in increased negative regulation of response to drug] which results in decreased susceptibility to the compound] which affects the susceptibility to Estradiol] which results in increased expression of CCND1 mRNA, in MCF-7 Cells (PMID 34821461)
- [[[the compound results in increased negative regulation of response to drug] which results in decreased susceptibility to the compound] which affects the susceptibility to Estradiol] which results in increased expression of CCNE1 mRNA, in MCF-7 Cells (PMID 34821461)
- [[[the compound results in increased negative regulation of response to drug] which results in decreased susceptibility to the compound] which affects the susceptibility to Estradiol] which results in increased expression of CDH2 mRNA, in MCF-7 Cells (PMID 34821461)
- [[[the compound results in increased negative regulation of response to drug] which results in decreased susceptibility to the compound] which affects the susceptibility to Estradiol] which results in increased expression of ESR1 mRNA alternative form, in MCF-7 Cells (PMID 34821461)
- [[[the compound results in increased negative regulation of response to drug] which results in decreased susceptibility to the compound] which affects the susceptibility to Estradiol] which results in increased expression of ESR1 protein alternative form, in MCF-7 Cells (PMID 34821461)

Compound: Tamoxifen (MeSH D013629)
